triphenylarsine
Homo sapiens, Comparative Toxicogenomics Database, MeSH C000613766

Triphenylarsine results in increased activity of protein:
- NR1I3 (PMID 28927721)

Interactions in context:
- triphenylarsine inhibits the reaction [Rosiglitazone binds to PPARG protein] (PMID 27725436)
- triphenylarsine inhibits the reaction [Alitretinoin binds to RXRA protein] (PMID 27725436)
